ILM1 (SGD:S000003879)
GO-CAM causal activity model. Organism: Saccharomyces cerevisiae S288C.

Annotated activities:
- ILM1 acts causally upstream of or within biological_process [no data found: GO_REF:0000015]
- ILM1 has no recorded molecular function [no data found: GO_REF:0000015]
Other statements:
- ILM1 (located in endoplasmic reticulum) [high throughput direct assay: PMID 14562095]